archaetidylserine + H(+) = archaetidylethanolamine + CO2
Rhea reaction RHEA:51488

Left side:
- archaetidylserine [2,3-bis-O-(geranylgeranyl)-sn-glycero-3-phospho-L-serine(1−)]: CHEBI:71517; formula C46H77NO8P, charge -1; SMILES CC(C)=CCC/C(C)=C/CC/C(C)=C/CC/C(C)=C/COC[C@@H](COP(=O)([O-])OC[C@H]([NH3+])C(=O)[O-])OC/C=C(\C)CC/C=C(\C)CC/C=C(\C)CCC=C(C)C
- H(+) [hydron]: CHEBI:15378; formula H, charge 1; SMILES [H+]
Right side:
- archaetidylethanolamine [2,3-bis-O-(geranylgeranyl)-sn-glycero-3-phosphoethanolamine zwitterion]: CHEBI:134176; formula C45H78NO6P, charge 0; SMILES CC(C)=CCC/C(C)=C/CC/C(C)=C/CC/C(C)=C/COC[C@@H](COP(=O)([O-])OCC[NH3+])OC/C=C(\C)CC/C=C(\C)CC/C=C(\C)CCC=C(C)C
- CO2 [carbon dioxide]: CHEBI:16526; formula CO2, charge 0; SMILES O=C=O
Reaction SMILES (left to right): CC(C)=CCC/C(C)=C/CC/C(C)=C/CC/C(C)=C/COC[C@@H](COP(=O)([O-])OC[C@H]([NH3+])C(=O)[O-])OC/C=C(\C)CC/C=C(\C)CC/C=C(\C)CCC=C(C)C.[H+]>>CC(C)=CCC/C(C)=C/CC/C(C)=C/CC/C(C)=C/COC[C@@H](COP(=O)([O-])OCC[NH3+])OC/C=C(\C)CC/C=C(\C)CC/C=C(\C)CCC=C(C)C.O=C=O
Status: approved, chemically balanced.
Cross-references: MetaCyc RXN-10935

Enzymes curated in Swiss-Prot (9 proteins, 9 organisms):
- Archaeoglobus fulgidus (strain ATCC 49558 / DSM 4304 / JCM 9628 / NBRC 100126 / VC-16): asd, Putative archaetidylserine decarboxylase proenzyme (O28234; curator inference; PMID:16243780)
- Halobacterium salinarum (strain ATCC 700922 / JCM 11081 / NRC-1) (Halobacterium halobium): asd, Putative archaetidylserine decarboxylase proenzyme (Q9HN46; by sequence model)
- Methanocaldococcus jannaschii (strain ATCC 43067 / DSM 2661 / JAL-1 / JCM 10045 / NBRC 100440) (Methanococcus jannaschii): asd, Putative archaetidylserine decarboxylase proenzyme (Q58227; by sequence model)
- Methanococcoides burtonii (strain DSM 6242 / NBRC 107633 / OCM 468 / ACE-M): asd, Putative archaetidylserine decarboxylase proenzyme (Q12U14; by sequence model)
- Methanopyrus kandleri (strain AV19 / DSM 6324 / JCM 9639 / NBRC 100938): asd, Putative archaetidylserine decarboxylase proenzyme (Q8TYX9; by sequence model)
- Methanosarcina acetivorans (strain ATCC 35395 / DSM 2834 / JCM 12185 / C2A): asd, Putative archaetidylserine decarboxylase proenzyme (Q8TUF2; by sequence model)
- Methanosarcina barkeri (strain Fusaro / DSM 804): asd, Putative archaetidylserine decarboxylase proenzyme (Q46E43; by sequence model)
- Methanosarcina mazei (strain ATCC BAA-159 / DSM 3647 / Goe1 / Go1 / JCM 11833 / OCM 88) (Methanosarcina frisia): asd, Putative archaetidylserine decarboxylase proenzyme (Q8PX20; by sequence model)
- Methanothermobacter thermautotrophicus (strain ATCC 29096 / DSM 1053 / JCM 10044 / NBRC 100330 / Delta H) (Methanobacterium thermoautotrophicum): asd, Putative archaetidylserine decarboxylase proenzyme (O27105; by sequence model)

Literature: PMID:16243780
